Letm2: innate immunity interactions
Curated in InnateDB. Organism: Mus musculus.

- Stat4 interacts with Letm2 (transcriptional regulation; Letm2 dna). chromatin immunoprecipitation array, CD4-positive helper T cell, PMID 19710469
- Whsc1l1 interacts with Letm2 (transcriptional regulation; Letm2 dna). chromatin immunoprecipitation array, CD4-positive helper T cell, PMID 19710469